Alpha-ribazole biosynthesis in Rhizobium etli (strain CIAT 652)

Class: Nucleoside biosynthesis

Sub-pathway: alpha-ribazole from 5,6-dimethylbenzimidazole
Step 1 of 2: Nicotinate-nucleotide--dimethylbenzimidazole phosphoribosyltransferase, gene cobT (RHECIAT_CH0002544), UniProt B3PQS3, EC 2.4.2.21
  5,6-dimethylbenzimidazole + nicotinate beta-D-ribonucleotide = alpha-ribazole 5'-phosphate + nicotinate + H(+) [RHEA:11196]
  Function: Catalyzes the synthesis of alpha-ribazole-5'-phosphate from nicotinate mononucleotide (NAMN) and 5,6-dimethylbenzimidazole (DMB).
  Evidence for the pathway: by sequence model
